Compound: 6-Hydroxy-4',5,7-trimethoxyflavanone
KEGG compound C14997
Also called: 2,3-Dihydro-6-hydroxy-2-(4-methoxyphenyl)-5,7-dimethoxy-4H-1-benzopyran-4-one

Properties
  Formula: C18H18O6
  Exact mass: 330.1103
  Mol weight: 330.33

Classification
  Lipids > PK  Polyketides > PK12 Flavonoids > PK1214 Flavanones

Cross-references
  CAS: 6626-61-5
  PubChem: 17395994
  NIKKAJI: J948.997E
